# Multidrug resistance-associated protein 1 (ABCC1, UniProt P33527)

Organism: Homo sapiens

## Function
Mediates export of organic anions and drugs from the cytoplasm. Mediates ATP-dependent transport of glutathione and glutathione conjugates, leukotriene C4, estradiol-17-beta-o- glucuronide, methotrexate, antiviral drugs and other xenobiotics. Confers resistance to anticancer drugs. Hydrolyzes ATP with low efficiency

## Transport
Paclitaxel: Cytosol => Extracellular Space; transporter in Cell Membrane
Docetaxel: Cytosol => Extracellular Space; transporter in Cell Membrane
Doxorubicin: Cytoplasm => Extracellular Space; transporter in Cell Membrane
Lamivudine: Cytoplasm => Extracellular Space; Lamivudine-monophosphate: Cytoplasm => Extracellular Space; transporter in Cell Membrane
SN-38: Extracellular Space => Liver, Cytoplasm; transporter in Liver, Hepatocyte, Cell Membrane
Vinblastine: Liver, Cytoplasm => Extracellular Space; transporter in Liver, Hepatocyte, Cell Membrane
Vincristine: Liver, Cytoplasm => Extracellular Space; transporter in Liver, Hepatocyte, Cell Membrane
Vinorelbine: Liver, Cytoplasm => Extracellular Space; transporter in Liver, Hepatocyte, Cell Membrane
Vindesine: Liver, Cytoplasm => Extracellular Space; transporter in Liver, Hepatocyte, Cell Membrane
Vinblastine [Cytosol] + Water [Cytosol] + Adenosine triphosphate [Cytosol] => Vinblastine [Extracellular Space] + Phosphate [Cytosol] + Adenosine diphosphate [Cytosol]; enzyme in Cell Membrane
Vindesine [Cytosol] + Adenosine triphosphate [Cytosol] + Water [Cytosol] => Vindesine [Extracellular Space] + Adenosine diphosphate [Cytosol] + Phosphate [Cytosol]; enzyme in Cell Membrane
Vincristine [Cytosol] + Adenosine triphosphate [Cytosol] + Water [Cytosol] => Vincristine [Extracellular Space] + Adenosine diphosphate [Cytosol] + Phosphate [Cytosol]; enzyme in Cell Membrane
Vinorelbine [Cytosol] + Adenosine triphosphate [Cytosol] + Water [Cytosol] => Vinorelbine [Extracellular Space] + Adenosine diphosphate [Cytosol] + Phosphate [Cytosol]; enzyme in Cell Membrane
Paclitaxel [Cytoplasm] + Water [Cytoplasm] + Adenosine triphosphate [Cytoplasm] => Paclitaxel [Extracellular Space] + Phosphorus [Cytoplasm] + Adenosine diphosphate [Cytoplasm]; enzyme in Cell Membrane
Docetaxel [Cytoplasm] + Water [Cytoplasm] + Adenosine triphosphate [Cytoplasm] => Docetaxel [Extracellular Space] + Phosphate [Cytoplasm] + Adenosine diphosphate [Cytoplasm]; enzyme in Cell Membrane
SN-38 [Liver, Cytoplasm] + Water [Liver, Cytoplasm] + Adenosine triphosphate [Liver, Cytoplasm] => SN-38 [Extracellular Space] + Phosphate [Liver, Cytoplasm] + Adenosine diphosphate [Liver, Cytoplasm]; enzyme in Liver, Hepatocyte, Cell Membrane
Acetaminophen cystein [Liver, Cytoplasm] + Water [Liver, Cytoplasm] + Adenosine triphosphate [Liver, Cytoplasm] => Acetaminophen cystein [Extracellular Space] + Phosphate [Liver, Cytoplasm] + Adenosine diphosphate [Liver, Cytoplasm]; enzyme in Liver, Hepatocyte, Cell Membrane
Doxorubicin [Liver, Cytoplasm] + Water [Liver, Cytoplasm] + Adenosine triphosphate [Liver, Cytoplasm] => Doxorubicin [Extracellular Space] + Phosphate [Liver, Cytoplasm] + Adenosine diphosphate [Liver, Cytoplasm]; enzyme in Liver, Hepatocyte, Cell Membrane
Lamivudine [Cytoplasm] + Water [Cytoplasm] + Adenosine triphosphate [Cytoplasm] => Lamivudine [Extracellular Space] + Phosphate [Cytoplasm] + Adenosine diphosphate [Cytoplasm]; enzyme in Cell Membrane
Lamivudine-monophosphate [Cytoplasm] + Water [Cytoplasm] + Adenosine triphosphate [Cytoplasm] => Lamivudine-monophosphate [Extracellular Space] + Phosphate [Cytoplasm] + Adenosine diphosphate [Cytoplasm]; enzyme in Cytoplasm